nelfb (ZFIN:ZDB-GENE-040426-765)
Organism: Danio rerio
Type: Gene Ontology causal activity model

Annotated activities:
- nelfb acts causally upstream of or within positive regulation of hematopoietic progenitor cell differentiation [PMID 27520065]
- nelfb acts causally upstream of or within positive regulation of hematopoietic stem cell differentiation [PMID 27520065]
- nelfb has no recorded molecular function [GO_REF:0000015]